Pathway members of insulin/Akt signalling, TGFB, wnt signalling and inflammatory pathways that were regulated by prednisolone in 3T3-L1 cells
Prednisolone induces the Wnt signalling pathway in 3T3-L1 adipocytes. Wilco W. M. Fleuren, et al. Arch Physiol Biochem. 2013 May;119(2):52-64. PMC3665230, Figure 6

Overview of pathway members of insulin/Akt signalling, TGF-β, wnt signalling and inflammatory pathways that were regulated by prednisolone in 3T3-L1 cells. For these pathway members the literature links to metabolic disorders and other pathways are shown. The numbers at the arrows indicate the references in the literature, in which the association between pathway member and pathways/disease phenotype is mentioned. 1 (Guo & Wang, ); 2 (Nakashima et al., ); 3 (Lazar & Saltiel, ); 4 (Ikubo et al., ); 5 (Lin et al., ); 6 (Tan et al., ); 7 (Tsurutani et al., ); 8 (Zhang et al., ); 9 (Oh & Olefsky, ); 10 (Ouchi et al., ); 11 (Ross et al., ); 12 (Longo et al., ); 13 (Christodoulides et al., ); 14 (Chavey et al., ); 15 (de Roos et al., ); 16 (McGillicuddy et al., ); 17 (Lagathu et al., ); 18 (Rotter et al., ); 19 (Bastard et al., ); 20 (Yamamoto et al., ); 21 (Walia et al., ); 22 (Tateya et al., ); 23 (Kamei et al., ); 24 (Sell and Eckel, ); 25 (Clemmons, ); 26 (Gronning et al., ); 27 (Chen et al., ); 28 (Yuasa et al., ); 29 (Whiteman et al., ); 30 (Alessi et al., ); 31 (Garcia-Diaz et al., ); 32 (Yu et al., ); 33 (Fujimoto et al., ); 34 (Mehta et al., ); 35 (Bala et al., ).

Text mining of the figure suggests these Homo sapiens genes: TGFB2, PTEN, SMAD3, GREM1, MCL1, PDGFRB, EGR1, IL6, LEF1, DUSP1, ID2, DKK2, CCL7, CXCL10, FZD4, FZD2, FZD1, CXCL5, WNT5A, FZD5, SFRP2
